# CD1B
Organism: Homo sapiens
Protein name: T-cell surface glycoprotein CD1b

Ligands in cell-cell communication lists:
- B2M (Beta-2-microglobulin): listed by CellTalkDB, Cellinker (via LIANA), LIANA consensus, LRdb, NicheNet v2, OmniPath ligrecextra, Ramilowski 2015, connectomeDB2020, iTALK; secreted ligand; literature supported; PMID 12118248, 16874306, 14764708, 36587766, 26186194, 37725977, 29054999, 33961781, 27807341, 30610190, 17145710
- PSAP (Prosaposin): listed by CellTalkDB, Cellinker (via LIANA), LIANA consensus, LRdb, NicheNet v2, OmniPath ligrecextra, Ramilowski 2015, connectomeDB2020, iTALK; secreted ligand; literature supported; PMID 14716313